Subunit: KCNQ5
Organism: Homo sapiens

Complexes listed under this subunit:
- KCNQ3-KCNQ5 complex: KCNQ3, KCNQ5 [CORUM; PMID 12890507]